Organism: Clostridium sp. SS2/1
Source: RegPrecise 3
Regulator type: RNA regulatory element
Size: 1 genes in 1 operons
Method: comparative genomics reconstruction; positions are relative to the first gene's start codon

Regulated operons:
- aspS. Element: AATGGGCAATGACGG... at -370 (score 82.3). Genes: aspS (CLOSS21_03157): Aspartyl-tRNA synthetase (EC 6.1.1.12).

Regulon: T-box(Asn) regulon
Biological process: Amino acid metabolism
Effector: Asn-tRNA
Regulator family: RF00230
Regulog: T-box(Asn) - Clostridiaceae
